Enzyme: lactase
EC 3.2.1.108
Class: Hydrolases > Glycosylases > Glycosidases, i.e. enzymes that hydrolyse O- and S-glycosyl compounds
Systematic name: lactose galactohydrolase (configuration-retaining)
Also called: lactase-phlorizin hydrolase; LPH (gene name); LCT (gene name)

Reaction
  lactose + H2O = beta-D-galactose + D-glucose

Reactions in KEGG
  Lactose + H2O <=> alpha-D-Glucose + D-Galactose (R01678)
  Lactose + H2O <=> alpha-D-Glucose + D-Galactose (R06098)
  Lactose + H2O <=> D-Glucose + beta-D-Galactose (R01100)
  Lactose + H2O <=> D-Glucose + beta-D-Galactose (R06114)

Substrates
  lactose; H2O

Products
  beta-D-galactose; D-glucose

Pathways
  Galactose metabolism (map00052)
  Metabolic pathways (map01100)

Comment
  The enzyme from intestinal mucosa contains two glycosyl hydrolase domains, both of which belong to glycosyl hydrolase family 1 (GH1). While the first domain catalyses the activity described here, the second domain catalyses the reaction of EC 3.2.1.62 glycosylceramidase. cf. EC 3.2.1.33 amylo-alpha-1,6-glucosidase.

Orthologs
  lactase-phlorizin hydrolase (LCT, K01229): human LCT

History
  EC 3.2.1.108 created 1984, modified 2022

References
  Asp NG et al. Human small-intestinal beta-galactosidases. Separation and characterization of one lactase and one hetero beta-galactosidase. Biochem J 114:351-9 (1969) PMID:5822067
  Schlegel-Haueter S et al. The preparation of lactase and glucoamylase of rat small intestine. Biochim Biophys Acta 258:506-19 (1972) PMID:5010299
  Lorenz-Meyer H et al. A second enzyme defect in acquired lactase deficiency: lack of small-intestinal phlorizin-hydrolase. Eur J Clin Invest 2:326-31 (1972) PMID:5082068
  Ramaswamy S and Radhakrishnan AN. Lactase-phlorizin hydrolase complex from monkey small intestine. Purification, properties and evidence for two catalytic sites. Biochim Biophys Acta 403:446-55 (1975) PMID:810166
  Skovbjerg H et al. Purification and characterisation of amphiphilic lactase/phlorizin hydrolase from human small intestine. Eur J Biochem 114:653-61 (1981) PMID:6786877
  Skovbjerg H et al. Further characterization of intestinal lactase/phlorizin hydrolase. Biochim Biophys Acta 707:89-97 (1982) PMID:6814489
  Zecca L et al. Intestinal lactase-phlorizin hydrolase (LPH): the two catalytic sites; the role of the pancreas in pro-LPH maturation. FEBS Lett 435:225-8 (1998) PMID:9762914
  Arribas JC et al. Differential mechanism-based labeling and unequivocal activity assignment of the two active sites of intestinal lactase/phlorizin hydrolase. Eur J Biochem 267:6996-7005 (2000) PMID:11106409
